GLU transport in Acinetobacter baumannii ATCC 19606 = CIP 70.34 = JCM 6841
Subsystem of Curated model of A. baumannii ATCC 19606 (BioModels MODEL2406250008), a genome-scale metabolic model of Acinetobacter baumannii ATCC 19606 = CIP 70.34 = JCM 6841. It holds 2 reactions and 2 genes.

1. L-Glutamate ABC transporter
   External L-Glutamate [extracellular] + ATP [cytoplasm] → L-Glutamate [cytoplasm] + ADP [cytoplasm] + Orthophosphate [cytoplasm]
   Genes: PROKKA_03277 and PROKKA_03274

2. L-Glutamate:sodium symporter
   External L-Glutamate [extracellular] + External Sodium cation [extracellular] → L-Glutamate [cytoplasm] + Sodium cation [cytoplasm]